EC 1.3.99.17: quinoline 2-oxidoreductase

Class: Oxidoreductases (EC 1.-.-.-) > Acting on the CH-CH group of donors (EC 1.3.-.-) > With other acceptors (EC 1.3.99.-)
Reaction catalysed:
- quinoline + A + H2O = quinolin-2(1H)-one + AH2
Rhea reactions: quinoline + A + H2O = quinolin-2(1H)-one + AH2 (RHEA:17749); quinolin-5-ol + A + H2O = 5-hydroxyquinolin-2(1H)-one + AH2 (RHEA:25912); quinolin-6-ol + A + H2O = 6-hydroxyquinolin-2(1H)-one + AH2 (RHEA:25916); quinolin-7-ol + A + H2O = 7-hydroxyquinolin-2(1H)-one + AH2 (RHEA:25920); quinolin-8-ol + A + H2O = 8-hydroxyquinolin-2(1H)-one + AH2 (RHEA:25924); 3-methylquinoline + A + H2O = 3-methylquinolin-2(1H)-one + AH2 (RHEA:25928); 4-methylquinoline + A + H2O = 4-methylquinolin-2(1H)-one + AH2 (RHEA:25932); 8-methylquinoline + A + H2O = 8-methylquinolin-2(1H)-one + AH2 (RHEA:25936); 8-chloroquinoline + A + H2O = 8-chloroquinolin-2(1H)-one + AH2 (RHEA:25940)
Comments:
- In addition to quinoline, quinolin-2-ol, quinolin-7-ol, quinolin-8-ol, 3-, 4- and 8-methylquinolines and 8-chloroquinoline are substrates.
- Iodonitrotetrazolium chloride (INT) can act as an electron acceptor.
Cofactors recorded on its proteins: Mo-molybdopterin cytosine dinucleotide (1), FAD (1), [2Fe-2S] cluster (1)
Pathways recorded on its proteins:
- Xenobiotic degradation; quinoline degradation (3)

Swiss-Prot proteins (3 in 1 organisms):
- Comamonas testosteroni (Pseudomonas testosteroni): P80464, P80465, P80466
